(indol-3-yl)acetyl-AMP + CoA = (indol-3-yl)acetyl-CoA + AMP + H(+)
Rhea reaction RHEA:69723

Left side:
- (indol-3-yl)acetyl-AMP [indole-3-acetyl-AMP(1−)]: CHEBI:188353; formula C20H20N6O8P, charge -1; SMILES Nc1ncnc2c1ncn2[C@@H]1O[C@H](COP(=O)([O-])OC(=O)Cc2c[nH]c3ccccc23)[C@@H](O)[C@H]1O
- CoA [coenzyme A(4−)]: CHEBI:57287; formula C21H32N7O16P3S, charge -4; SMILES CC(C)(COP(=O)([O-])OP(=O)([O-])OC[C@H]1O[C@@H](n2cnc3c(N)ncnc32)[C@H](O)[C@@H]1OP(=O)([O-])[O-])[C@@H](O)C(=O)NCCC(=O)NCCS
Right side:
- (indol-3-yl)acetyl-CoA [indol-3-ylacetyl-CoA(4−)]: CHEBI:57271; formula C31H39N8O17P3S, charge -4; SMILES CC(C)(COP(=O)([O-])OP(=O)([O-])OC[C@H]1O[C@@H](n2cnc3c(N)ncnc32)[C@H](O)[C@@H]1OP(=O)([O-])[O-])[C@@H](O)C(=O)NCCC(=O)NCCSC(=O)Cc1c[nH]c2ccccc12
- AMP [adenosine 5'-monophosphate(2−)]: CHEBI:456215; formula C10H12N5O7P, charge -2; SMILES Nc1ncnc2c1ncn2[C@@H]1O[C@H](COP(=O)([O-])[O-])[C@@H](O)[C@H]1O
- H(+) [hydron]: CHEBI:15378; formula H, charge 1; SMILES [H+]
Reaction SMILES (left to right): NC1=NC=NC2=C1/N=C\N2[C@@H]1O[C@H](COP(=O)([O-])OC(=O)CC2=CNC3=C2/C=C\C=C/3)[C@@H](O)[C@H]1O.CC(C)(COP(=O)([O-])OP(=O)([O-])OC[C@H]1O[C@@H](N2C=NC3=C2N=CN=C3N)[C@H](O)[C@@H]1OP(=O)([O-])[O-])[C@@H](O)C(=O)NCCC(=O)NCCS>>CC(C)(COP(=O)([O-])OP(=O)([O-])OC[C@H]1O[C@@H](N2C=NC3=C2N=CN=C3N)[C@H](O)[C@@H]1OP(=O)([O-])[O-])[C@@H](O)C(=O)NCCC(=O)NCCSC(=O)C/C1=C/NC2=C1C=CC=C2.NC1=NC=NC2=C1N=CN2[C@@H]1O[C@H](COP(=O)([O-])[O-])[C@@H](O)[C@H]1O.[H+]
Status: approved, chemically balanced.
Comment: RHEA:69723 part of RHEA:69715
Specific form of: an acyl-AMP + CoA = an acyl-CoA + AMP + H(+) (RHEA:56904)

Enzymes curated in Swiss-Prot (1 proteins, 1 organisms):
- Aromatoleum aromaticum (strain DSM 19018 / LMG 30748 / EbN1) (Azoarcus sp. (strain EbN1)): iaaB, Indoleacetate--CoA ligase (Q5P603; physiological direction left-to-right; experimental; PMID:27102732)

Literature: PMID:27102732
